RHEA:24012: tocopherol C-methyltransferase

Enzyme classification: EC 2.1.1.95, tocopherol C-methyltransferase
Equation: gamma-tocopherol + S-adenosyl-L-methionine = (+)-alpha-tocopherol + S-adenosyl-L-homocysteine + H(+)
Left side:
- gamma-tocopherol [γ-tocopherol]: CHEBI:18185; formula C28H48O2, charge 0; SMILES Cc1c(O)cc2c(c1C)O[C@](C)(CCC[C@H](C)CCC[C@H](C)CCCC(C)C)CC2
- S-adenosyl-L-methionine [S-adenosyl-L-methionine zwitterion]: CHEBI:59789; formula C15H23N6O5S, charge 1; SMILES C[S+](CC[C@H]([NH3+])C(=O)[O-])C[C@H]1O[C@@H](n2cnc3c(N)ncnc32)[C@H](O)[C@@H]1O
Right side:
- (+)-alpha-tocopherol [(R,R,R)-α-tocopherol]: CHEBI:18145; formula C29H50O2, charge 0; SMILES Cc1c(C)c2c(c(C)c1O)CC[C@@](C)(CCC[C@H](C)CCC[C@H](C)CCCC(C)C)O2
- S-adenosyl-L-homocysteine [S-adenosyl-L-homocysteine zwitterion]: CHEBI:57856; formula C14H20N6O5S, charge 0; SMILES Nc1ncnc2c1ncn2[C@@H]1O[C@H](CSCC[C@H]([NH3+])C(=O)[O-])[C@@H](O)[C@H]1O
- H(+) [hydron]: CHEBI:15378; formula H, charge 1; SMILES [H+]
Reaction SMILES (left to right): CC1=C(O)\C=C2\CC[C@@](C)(CCC[C@H](C)CCC[C@H](C)CCCC(C)C)O\C2=C\1C.C[S+](CC[C@H]([NH3+])C(=O)[O-])C[C@H]1O[C@@H](N2C=NC3=C2N=CN=C3N)[C@H](O)[C@@H]1O>>CC1=C2\CC[C@@](C)(CCC[C@H](C)CCC[C@H](C)CCCC(C)C)O\C2=C(C)\C(C)=C\1O.NC1=NC=NC2=C1N=CN2[C@@H]1O[C@H](CSCC[C@H]([NH3+])C(=O)[O-])[C@@H](O)[C@H]1O.[H+]
Status: approved, chemically balanced.
Gene Ontology function: GO:0050342 tocopherol C-methyltransferase activity
Cross-references: MetaCyc TOCOPHEROL-O-METHYLTRANSFERASE-RXN; KEGG R07236

Enzymes curated in Swiss-Prot (2 proteins, 2 organisms):
- Arabidopsis thaliana (Mouse-ear cress): VTE4, Tocopherol O-methyltransferase, chloroplastic (Q9ZSK1; experimental; PMID:9851934)
- Oryza sativa subsp. japonica (Rice): VTE4, Probable tocopherol O-methyltransferase, chloroplastic (Q6ZIK0; by similarity)

Literature: PMID:22763462, PMID:12492478
